Organism: Mus musculus

Receptors in cell-cell communication lists:
1. A0A0R4J100: listed by OmniPath ligrecextra; PMID 32196115
2. Adrb2 (Beta-2 adrenergic receptor): listed by OmniPath ligrecextra; PMID 32196115
3. Adrb3 (Beta-3 adrenergic receptor): listed by OmniPath ligrecextra; PMID 32196115
4. Gpr20 (G protein-coupled receptor 20): listed by OmniPath ligrecextra; PMID 32196115
5. Pth1r (Parathyroid hormone/parathyroid hormone-related peptide receptor): listed by OmniPath ligrecextra; PMID 32196115
6. Ramp2 (Receptor activity-modifying protein 2): listed by OmniPath ligrecextra; PMID 32196115
7. Ramp3 (Receptor activity-modifying protein 3): listed by OmniPath ligrecextra; PMID 32196115
8. Rxfp2 (Relaxin receptor 2): listed by OmniPath ligrecextra; stimulation; PMID 15649866, 22973049, 18434306, 12506116, 11809971, 16411781
9. Rxfp3 (Relaxin-3 receptor 1): listed by OmniPath ligrecextra; stimulation; PMID 20159943, 16411781, 32103204, 24641548
10. Rxfp4 (Relaxin-3 receptor 2): listed by OmniPath ligrecextra
11. Tshr (Thyrotropin receptor): listed by OmniPath ligrecextra; PMID 32196115
12. Vipr1 (Vasoactive intestinal polypeptide receptor 1): listed by OmniPath ligrecextra; PMID 32196115

Ligand: A2RTV8